Enzyme: Transferred to 3.5.4.43
EC 3.5.99.3
Class: Hydrolases > Acting on carbon-nitrogen bonds, other than peptide bonds > In other compounds

Comment
- Transferred entry: hydroxydechloroatrazine ethylaminohydrolase. Now EC 3.5.4.43, hydroxydechloroatrazine ethylaminohydrolase

History
- EC 3.5.99.3 created 2000, deleted 2016
